Candidate Homo sapiens genes, from OCR of the figure and alias matching: MAPK9, MAPK8, MAPK10, MAPK12, MAPK14, MAPK13, MAPK11

Caption: The transforming growth factor β (TGFβ) pathway. TGFβ ligands function as dimers and signal through type I and type II serine/threonine kinase receptors. Upon ligand binding, the receptors form heterotetrameric complexes allowing the type II receptors to phosphorylate and activate the type I receptors. Subsequently, receptor-activated Smads (R-Smads) are recruited to the type I receptors and phosphorylated. The activated R-Smads associate with the Co-Smad, Smad4, and this heteromeric complex translocates to the nucleus to participate in the transcriptional control of specific target genes (). TGFβ can also activate various non-Smad signaling pathways.
Paper: Key role for ubiquitin protein modification in TGFβ signal transduction. Miriam De Boeck, et al. Ups J Med Sci. 2012 May;117(2):153-165. PMC3339547, F1
Pathway figure: The transforming growth factor B (TGFB) pathway
